ATP + dCMP = ADP + dCDP ( Pyrimidine Nucleotides and Nucleosides metabolism )

Organism: Homo sapiens
Source: INOH (Pathway Commons 12) MI0031365

Steps:

Reaction 1: Phosphorylation
Inputs: dCDP + ADP
Outputs: dCMP + ATP
Reversible.
Takes place in: cell
Catalyst: UMP-CMPK (CMPK1)
Where:
  dCMP = 2'-deoxycytosine 5'-monophosphate
Follows, from another pathway: ATP + dCDP = ADP + dCTP ( Pyrimidine Nucleotides and Nucleosides metabolism )

Genes (1): CMPK1